Candidate Homo sapiens genes, from OCR of the figure and alias matching: PTEN, ACE2, CCL2, PAK1

Caption: PTEN, a PAK1-blocker, interferes with coronavirus –induced PAK1-dependent signalling pathway leading to lung fibrosis.
Paper: PAK1-blockers: Potential Therapeutics against COVID-19. Hiroshi Maruta, et al. Med Drug Discov. 2020 Jun;6:100039-100039. PMC7166201, F1
Pathway figure: PTEN, a PAK1-blocker, interferes with coronavirus –induced PAK1-dependent signalling pathway leading to lung fibrosis
